Methylprednisolone acetate
KEGG compound C08179
Also called: 6alpha-Methylprednisolone 21-acetate; 11beta,17,21-Trihydroxy-6alpha-methylpregna-1,4-diene-3,20-dione 21-acetate; M-Predrol

## Properties
* Formula: C24H32O6
* Exact mass: 416.2199
* Mol weight: 416.51

## Comment
* Same as: D00979

## Cross-references
* CAS: 53-36-1
* PubChem: 10379
* ChEBI: 6889
* J-GLOBAL: J4.144K
